Caption: Model for nobiletin inhibiting proliferation and inducing apoptosis. Nobiletin inhibits PARP‐2 level, which activates SIRT1, regulates the downstream AMPK‐mTOR signaling, and suppresses the growth of C666‐1 cell
Paper: Nobiletin induces growth inhibition and apoptosis in human nasopharyngeal carcinoma C666‐1 cells through regulating PARP‐2/SIRT1/AMPK signaling pathway. Guo Dong Zheng, et al. Food Sci Nutr. 2019 Mar;7(3):1104-1112. PMC6418462, F6
Pathway figure: Nobiletin inhibiting proliferation and inducing apoptosis
